ADA2 (SGD:S000002856)
Organism: Saccharomyces cerevisiae S288C
Type: Gene Ontology causal activity model

Annotated activities:
- ADA2 has chromatin binding [direct assay: PMID 19737915]
- ADA2 acts in rDNA heterochromatin formation [mutant phenotype: PMID 19737915]
- ADA2 acts in subtelomeric heterochromatin formation [mutant phenotype: PMID 19737915]
- ADA2 acts in regulation of transcription by RNA polymerase II [mutant phenotype: PMID 18950642]
- ADA2 acts in replication-born double-strand break repair via sister chromatid exchange [mutant phenotype: PMID 23357952]
- ADA2 acts in chromatin organization [direct assay: PMID 9674426]
- ADA2 has phosphatidylserine binding [mutant phenotype: PMID 18950642]
- ADA2 has transcription coactivator activity [direct assay: PMID 7972120]
- ADA2 has zinc ion binding [automatically integrated combinatorial: PMID 30358795]
Other statements:
- ADA2 (part of ADA complex) [direct assay: PMID 7862114]
- ADA2 (part of SAGA complex) [direct assay: PMID 9224714]
- ADA2 (part of SLIK (SAGA-like) complex) [direct assay: PMID 12446794]